EC 2.7.1.21: thymidine kinase (BRENDA) (part 7 of 8)
Reaction: ATP + thymidine = ADP + dTMP

Protein in Ureaplasma parvum: tdk (Q9PPP5) (the thymidine kinases from Gram-positive bacteria are more closely related to the eukaryotic thymidine kinase 1 enzymes than are thymidine kinases from Gram-negative bacteria) [Sandrini 2006]; tdk (Q9PPP5) [Lin 2010]
Substrates and products in Ureaplasma parvum: ATP + 3'-(4-(2-phenylethyl)-1,2,3-triazole-1-yl)-3'-deoxythymidine -> ADP + 3'-(4-(2-phenylethyl)-1,2,3-triazole-1-yl)-3'-deoxythymidine 5'-phosphate (12.3% activity compared to thymidine) [Lin 2010]; ATP + 3'-(4-(2-pyridine)-1,2,3-triazole-1-yl)-3'-deoxythymidine -> ADP + 3'-(4-(2-pyridine)-1,2,3-triazole-1-yl)-3'-deoxythymidine 5'-phosphate (7.1% activity compared to thymidine) [Lin 2010]; ATP + 3'-(4-(3-chloropropyl)-1,2,3-triazol-1-yl)-3'-deoxythymidine -> ADP + 3'-(4-(3-chloropropyl)-1,2,3-triazol-1-yl)-3'-deoxythymidine 5'-phosphate (6.5% activity compared to thymidine) [Lin 2010]; ATP + 3'-(4-(4-fluorophenyl)-1,2,3-triazole-1-yl)-3'-deoxythymidine -> ADP + 3'-(4-(4-fluorophenyl)-1,2,3-triazole-1-yl)-3'-deoxythymidine 5'-phosphate (13.7% activity compared to thymidine) [Lin 2010]; ATP + 3'-(4-benzyl-1,2,3-triazol-1-yl)-3'-deoxythymidine -> ADP + 3'-(4-benzyl-1,2,3-triazol-1-yl)-3'-deoxythymidine 5'-phosphate (11.6% activity compared to thymidine) [Lin 2010]; ATP + 3'-(4-pentyl-1,2,3-triazol-1-yl)-3'-deoxythymidine -> ADP + 3'-(4-pentyl-1,2,3-triazol-1-yl)-3'-deoxythymidine 5'-phosphate (8.7% activity compared to thymidine) [Lin 2010]; ATP + 3'-(4-phenyl-1,2,3-triazol-1-yl)-3'-deoxythymidine -> ADP + 3'-(4-phenyl-1,2,3-triazol-1-yl)-3'-deoxythymidine 5'-phosphate (5.5% activity compared to thymidine) [Lin 2010]; ATP + 3'-(4-propyl-1,2,3-triazol-1-yl)-3'-deoxythymidine -> ADP + 3'-(4-propyl-1,2,3-triazol-1-yl)-3'-deoxythymidine 5'-phosphate (7.2% activity compared to thymidine) [Lin 2010]; ATP + 3'-(4-tert-butyl-1,2,3-triazol-1-yl)-3'-deoxythymidine -> ADP + 3'-(4-tert-butyl-1,2,3-triazol-1-yl)-3'-deoxythymidine 5'-phosphate (4.7% activity compared to thymidine) [Lin 2010]; ATP + 3'-azido-3'-deoxythymidine -> ADP + 3'-azido-3'-deoxythymidine 5'-phosphate (27.8% activity compared to thymidine) [Lin 2010]; ATP + thymidine -> ADP + dTMP (100% activity) [Lin 2010]
Inhibitors (-) in Ureaplasma parvum: 3'-(4-(2-phenyl-ethyl)-1,2,3-triazole-1-yl)-3'-deoxythymidine [Lin 2010]; 3'-(4-(2-pyridine)-1,2,3-triazole-1-yl)-3'-deoxythymidine [Lin 2010]; 3'-(4-(3-chloro-propyl)-1,2,3-triazol-1-yl)-3'-deoxythymidine [Lin 2010]; 3'-(4-(4-fluorophenyl)-1,2,3-triazole-1-yl)-3'-deoxythymidine [Lin 2010]; 3'-(4-benzyl-1,2,3-triazol-1-yl)-3'-deoxythymidine [Lin 2010]; 3'-(4-pentyl-1,2,3-triazol-1-yl)-3'-deoxythymidine [Lin 2010]; 3'-(4-phenyl-1,2,3-triazol-1-yl)-3'-deoxythymidine [Lin 2010]; 3'-(4-propyl-1,2,3-triazol-1-yl)-3'-deoxythymidine [Lin 2010]; 3'-(4-tert-butyl-1,2,3-triazol-1-yl)-3'-deoxythymidine [Lin 2010]; 3'-azido-3'-deoxythymidine [Lin 2010]
IC50 in Ureaplasma parvum: 0.0125 mM for 3'-azido-3'-deoxythymidine (in 50 mM Tris/HCl pH 7.6, 5 mM MgCl2, at 37°C) [Lin 2010]; 0.071 mM for 3'-(4-(4-fluorophenyl)-1,2,3-triazole-1-yl)-3'-deoxythymidine (in 50 mM Tris/HCl pH 7.6, 5 mM MgCl2, at 37°C) [Lin 2010]; 0.073 mM for 3'-(4-benzyl-1,2,3-triazol-1-yl)-3'-deoxythymidine (in 50 mM Tris/HCl pH 7.6, 5 mM MgCl2, at 37°C) [Lin 2010]; 0.12 mM for 3'-(4-(2-phenyl-ethyl)-1,2,3-triazole-1-yl)-3'-deoxythymidine (in 50 mM Tris/HCl pH 7.6, 5 mM MgCl2, at 37°C) [Lin 2010]; 0.15 mM for 3'-(4-pentyl-1,2,3-triazol-1-yl)-3'-deoxythymidine (in 50 mM Tris/HCl pH 7.6, 5 mM MgCl2, at 37°C) [Lin 2010]; 0.189 mM for 3'-(4-propyl-1,2,3-triazol-1-yl)-3'-deoxythymidine (in 50 mM Tris/HCl pH 7.6, 5 mM MgCl2, at 37°C) [Lin 2010]; 0.2 mM for 3'-(4-phenyl-1,2,3-triazol-1-yl)-3'-deoxythymidine (in 50 mM Tris/HCl pH 7.6, 5 mM MgCl2, at 37°C) [Lin 2010]; 0.208 mM for 3'-(4-(3-chloro-propyl)-1,2,3-triazol-1-yl)-3'-deoxythymidine (in 50 mM Tris/HCl pH 7.6, 5 mM MgCl2, at 37°C) [Lin 2010]; 0.211 mM for 3'-(4-(2-pyridine)-1,2,3-triazole-1-yl)-3'-deoxythymidine (in 50 mM Tris/HCl pH 7.6, 5 mM MgCl2, at 37°C) [Lin 2010]; 0.318 mM for 3'-(4-tert-butyl-1,2,3-triazol-1-yl)-3'-deoxythymidine (in 50 mM Tris/HCl pH 7.6, 5 mM MgCl2, at 37°C) [Lin 2010]
Names used in Ureaplasma parvum: thymidine kinase 1 [Lin 2010]; TK1 [Lin 2010]

Protein in Entamoeba histolytica: Q6S4W2 [Lossani 2009]
Substrates and products in Entamoeba histolytica: ATP + 5-iodo-2'-deoxyuridine -> ? (5-iodo-2'-deoxyuridine is efficiently phosphorylated by thymidine kinase confirming that these compound enters the active site of the enzyme and acts as alternate substrate) [Lossani 2009]; ATP + 5-trifluoromethyl-2-deoxyuridine -> ? (5-trifluoromethyl-2-deoxyuridine is efficiently phosphorylated by thymidine kinase confirming that these compound enters the active site of the enzyme and acts as alternate substrate) [Lossani 2009]; ATP + beta-5-ethyl-2'-deoxyuridine -> ? (beta-5-ethyl-2'-deoxyuridine is efficiently phosphorylated by thymidine kinase confirming that these compound enters the active site of the enzyme and acts as alternate substrate) [Lossani 2009]; ATP + thymidine -> ADP + thymidine 5'-phosphate (ATP acts as specific phosphate donor) [Lossani 2009]; beta-L-thymidine is poorly phosphorylated by the enzyme [Lossani 2009]; does not use UTP, GTP, and TTP as cosubstrates [Lossani 2009]
Cofactors in Entamoeba histolytica: ATP [Lossani 2009]
Metals and ions in Entamoeba histolytica: Mg2+ (MgCl2 is required for activity, reaching its optimal effect at 1.2 mM when ATP is present at 1 mM) [Lossani 2009]; Mn2+ (MnCl2 can replace MgCl2 in the assay, with optimal activity at 200 mM when ATP is present at 1 mM) [Lossani 2009]
Inhibitors (-) in Entamoeba histolytica: 3'-ethyl-5-methyl-2'-deoxyuridine [Lossani 2009]; 5-iodo-2'-deoxyuridine (potent inhibitor) [Lossani 2009]; 5-propyl-2'-deoxyuridine [Lossani 2009]; 5-trifluoromethyl-2-deoxyuridine (potent inhibitor) [Lossani 2009]; 6-methyluridine [Lossani 2009]; alpha-D-5-ethyl-2'-deoxyuridine [Lossani 2009]; alpha-L-thymidine [Lossani 2009]; beta-D-5-ethyl-2'-deoxyuridine (potent inhibitor) [Lossani 2009]; beta-L-thymidine (potent inhibitor) [Lossani 2009]; not inhibited by D-5-(bromovinyl)-2'-deoxyuridine, L-5-(bromovinyl)-2'-deoxyuridine, and 2-phenylamino-9-(4-hydroxybutyl)-6-oxopurine [Lossani 2009]; penciclovir [Lossani 2009]
IC50 in Entamoeba histolytica: 0.0006 mM for 5-trifluoromethyl-2-deoxyuridine (at 37°C for 20 min in 30 mM potassium phosphate, pH 8.0, 1.2 mM MgCl2) [Lossani 2009]; 0.001 mM for 5-iodo-2'-deoxyuridine (at 37°C for 20 min in 30 mM potassium phosphate, pH 8.0, 1.2 mM MgCl2) [Lossani 2009]; 0.0025 mM for beta-D-5-ethyl-2'-deoxyuridine (at 37°C for 20 min in 30 mM potassium phosphate, pH 8.0, 1.2 mM MgCl2) [Lossani 2009]; 0.005 mM for beta-L-thymidine (at 37°C for 20 min in 30 mM potassium phosphate, pH 8.0, 1.2 mM MgCl2) [Lossani 2009]; 0.01 mM for penciclovir (at 37°C for 20 min in 30 mM potassium phosphate, pH 8.0, 1.2 mM MgCl2) [Lossani 2009]; 0.015 mM for 6-methyluridine (at 37°C for 20 min in 30 mM potassium phosphate, pH 8.0, 1.2 mM MgCl2) [Lossani 2009]; 0.017 mM for alpha-D-5-ethyl-2'-deoxyuridine [Lossani 2009]; 0.018 mM for 3'-ethyl-5-methyl-2'-deoxyuridine (at 37°C for 20 min in 30 mM potassium phosphate, pH 8.0, 1.2 mM MgCl2) [Lossani 2009]; 0.035 mM for alpha-L-thymidine (at 37°C for 20 min in 30 mM potassium phosphate, pH 8.0, 1.2 mM MgCl2) [Lossani 2009]; 0.0444 mM for 5-propyl-2'-deoxyuridine (at 37°C for 20 min in 30 mM potassium phosphate, pH 8.0, 1.2 mM MgCl2) [Lossani 2009]
KM in Entamoeba histolytica: 0.00027 mM for thymidine (at 37°C for 20 min in 30 mM potassium phosphate, pH 8.0, 1.2 mM MgCl2) [Lossani 2009]
pH optimum in Entamoeba histolytica: 8 (exhibits best activity at pH 8.0 at an ATP concentration range between 0.2 and 4.0 mM) [Lossani 2009]
Cloning in Entamoeba histolytica: expressed in Escherichia coli [Lossani 2009]
Purification in Entamoeba histolytica: Ni-NTA column chromatography [Lossani 2009]

Protein in Human alphaherpesvirus 3: studied in [Roberts 1993, Amrhein 2000]; i.e. human Herpes virus 3, VZV [Bird 2003]
Reaction and mechanism in Human alphaherpesvirus 3: ATP + thymidine = ADP + dTMP (active site structure, substrate binding structures) [Bird 2003]
Natural substrates and products in Human alphaherpesvirus 3: ATP + thymidine -> ? [Amrhein 2000]; ATP + (E)-5-(2-bromovinyl)-2'-deoxyuridine -> ADP + (E)-5-(2-bromovinyl)-2'-deoxyuridine 5'-phosphate (drug activation by phosphorylation) [Bird 2003]; ATP + thymidine -> ADP + thymidine 5'-phosphate [Bird 2003]; the viral enzyme shows a broader substrate specificity than the human host cell enzyme [Bird 2003]
Substrates and products in Human alphaherpesvirus 3: ATP + thymidine -> ADP + dTMP [Roberts 1993, Amrhein 2000]; overview thymine nucleosides, 2'-deoxyribonucleosides, arabinosides, ribonucleosides [Roberts 1993]; ATP + (E)-5-(2-bromovinyl)-2'-deoxyuridine -> ADP + (E)-5-(2-bromovinyl)-2'-deoxyuridine 5'-phosphate [Bird 2003]; modeling of ganciclovir binding into the enzyme crystal structure, overview [Bird 2003]
Cofactors in Human alphaherpesvirus 3: ATP [Bird 2003]
Inhibitors (-) in Human alphaherpesvirus 3: dTTP [Roberts 1993]
KM in Human alphaherpesvirus 3: 0.0001 mM for ATP (two active sites for ATP) [Roberts 1993]; 0.0001 mM for ATP (ATP in form of MgATP2-) [Roberts 1993]; 0.9 mM for ATP (two active sites for ATP) [Roberts 1993]; 0.9 mM for ATP (ATP in form of MgATP2-) [Roberts 1993]; 0.0003 mM for thymidine (37°C) [Amrhein 2000]; 0.01163 mM for ATP (37°C) [Amrhein 2000]
Specific activity in Human alphaherpesvirus 3: 655 µmol/min/mg [Amrhein 2000]
Subunits in Human alphaherpesvirus 3: dimer (homodimer) [Amrhein 2000]
Molecular weight in Human alphaherpesvirus 3: 70400-80000 Da (gel filtration) [Amrhein 2000]; 77100-80700 Da (native PAGE) [Amrhein 2000]
Storage in Human alphaherpesvirus 3: -70°C, stable for several months [Amrhein 2000]
Crystal structure in Human alphaherpesvirus 3: purified recombinant GST-tagged enzyme complexed with ADP and E-5-(2-bromovinyl)-2'-deoxythymidine, sitting drop vapour diffusion method, 21°C, mixing of 0.001 ml of enzyme and reservoir solution, the enzyme solution contains 8 mg/ml protein, 0.4 mM ADP, 0.2 mM E-5-(2-bromovinyl)-2'-deoxythymidine, and 0.6 mM MgCl2, reservoir solution contains 0.1 M sodium acetate, at either pH 4.5 or 5.0, and 6-11% w/v PEG 20000, X-ray diffraction structure determination and analysis at 3.2 A resolution, molecular replacement method [Bird 2003]
Cloning in Human alphaherpesvirus 3: PreScission-cleavable glutathione S-transferase fusion protein [Amrhein 2000]; expression as GST-tagged enzyme in Escherichia coli strain BL21 [Bird 2003]
Purification in Human alphaherpesvirus 3: expressed in Escherichia coli, homogeneity [Amrhein 2000]; recombinant GST-tagged enzyme from Escherichia coli strain BL21 by glutathione affinity chromatography [Bird 2003]

Protein in Dictyostelium discoideum: thyB (Q27564) [O'Day 2005, Mutahir 2013]
Natural substrates and products in Dictyostelium discoideum: ATP + thymidine => ADP + thymidine 5'-phosphate [O'Day 2005]
Substrates and products in Dictyostelium discoideum: ATP + thymidine -> ADP + dTMP [Mutahir 2013]
Cofactors in Dictyostelium discoideum: ATP (P-loop binding site) [O'Day 2005]
Metals and ions in Dictyostelium discoideum: Ca2+ (calmodulin binding binding is dependent on Ca2+) [O'Day 2005]
Activators (+) in Dictyostelium discoideum: Calmodulin (stimulates the enzyme by 13.8%, might modify the activity, enzyme contains a calmodulin binding domain, Ca2+ is required for binding, compounds W7 and W13 prevent stimulation, overview) [O'Day 2005]
Inhibitors (-) in Dictyostelium discoideum: W7 (slight inhibitory in presence of calmodulin) [O'Day 2005]
KM in Dictyostelium discoideum: 0.0024 mM for thymidine (in the presence of 2.5 mM ATP, in 50 mM Tris/HCl (pH 8.0), 2.5 mM MgCl2, 10 mM dithiothreitol, 0.5 mM CHAPS, 3 mg/ml bovine serum albumin, temperature not specified in the publication) [Mutahir 2013]; 0.008 mM for thymidine (in the absence of ATP, in 50 mM Tris/HCl (pH 8.0), 2.5 mM MgCl2, 10 mM dithiothreitol, 0.5 mM CHAPS, 3 mg/ml bovine serum albumin, temperature not specified in the publication) [Mutahir 2013]
Localisation in Dictyostelium discoideum: cytosol [O'Day 2005]; enzyme possesses no nuclear or transmembrane sequences [O'Day 2005]
Source tissue in Dictyostelium discoideum: enzyme is expressed during growth, but decreases in amount after starvation [O'Day 2005]
Subunits in Dictyostelium discoideum: x * 25494, recombinant enzyme, amino acid sequence calculation [O'Day 2005]; enzyme contains a calmodulin binding domain [O'Day 2005]; homodimer (2 * 25400, calculated from amino acid sequence) [Mutahir 2013]
Molecular weight in Dictyostelium discoideum: 25494 Da (x * 25494, recombinant enzyme, amino acid sequence calculation) [O'Day 2005]; 25400 Da (2 * 25400, calculated from amino acid sequence) [Mutahir 2013]; 57000 Da (gel filtration) [Mutahir 2013]
pH optimum in Dictyostelium discoideum: 7.5 (assay at) [O'Day 2005]
Temperature optimum in Dictyostelium discoideum: 37 °C (assay at) [O'Day 2005]
Cloning in Dictyostelium discoideum: gene thyB, DNA and amino acid sequence determination and analysis, phage display, location on chromosome 5, 3 exons, 2 introns, expression in Escherichia coli strain BL21 [O'Day 2005]; expressed in Escherichia coli BL21(DE3) cells [Mutahir 2013]
Purification in Dictyostelium discoideum: recombinant enzyme partially utilizing calmodulin-agarose-beads [O'Day 2005]
Names used in Dictyostelium discoideum: calmodulin-binding protein [O'Day 2005]; CaM-binding protein [O'Day 2005]; CaMBP [O'Day 2005]; ThyB [O'Day 2005]; thymidine kinase 1 [O'Day 2005, Mutahir 2013]; TK1 [O'Day 2005, Mutahir 2013]

Protein in Tequatrovirus T4: studied in [Iwasuki 1977]
Substrates and products in Tequatrovirus T4: ATP + thymidine -> ADP + dTMP (ATP can be substituted by dATP) [Iwasuki 1977]; no phosphorylation of deoxyuridine, 5-halogenated deoxyuridines [Iwasuki 1977]
Metals and ions in Tequatrovirus T4: Ca2+ (can partially substitute for Mg2+) [Iwasuki 1977]; Co2+ (can partially substitute for Mg2+) [Iwasuki 1977]; Mg2+ [Iwasuki 1977]; Mn2+ (can partially substitute for Mg2+) [Iwasuki 1977]; Ni2+ (can partially substitute for Mg2+) [Iwasuki 1977]
Inhibitors (-) in Tequatrovirus T4: ATP (non-competitive) [Iwasuki 1977]; Ba2+ (0.29 mM) [Iwasuki 1977]; dTTP (inhibition dependent on pH) [Iwasuki 1977]; Mg2+ (non-competitive) [Iwasuki 1977]; Zn2+ (1.1 mM and 2.9 mM) [Iwasuki 1977]
Ki in Tequatrovirus T4: 2.5 mM for Mg2+ (pH 7, 37°C) [Iwasuki 1977]; 3.8 mM for ATP (pH 7, 37°C) [Iwasuki 1977]
Specific activity in Tequatrovirus T4: 11 µmol/min/mg [Iwasuki 1977]
Subunits in Tequatrovirus T4: x * 28000, SDS-PAGE [Iwasuki 1977]
Molecular weight in Tequatrovirus T4: 28000 Da (x * 28000, SDS-PAGE) [Iwasuki 1977]; 86000 Da (gel filtration) [Iwasuki 1977]
pH optimum in Tequatrovirus T4: 6.8 [Iwasuki 1977]
pH range in Tequatrovirus T4: 5-8 (60% of maximal activity at pH 5.0, 50% of maximal activity at pH 8.0) [Iwasuki 1977]
Thermal stability in Tequatrovirus T4: 50 °C (quick inactivation above, dTTP protects against thermal inactivation) [Iwasuki 1977]
Stability in Tequatrovirus T4: dTTP protects against thermal inactivation [Iwasuki 1977]
Purification in Tequatrovirus T4: Escherichia coli infected with bacteriophage [Iwasuki 1977]

Protein in Chlamydomonas reinhardtii: studied in [Swinton 1979]
Reaction and mechanism in Chlamydomonas reinhardtii: ATP + thymidine = ADP + dTMP (mechanism) [Swinton 1979]
Substrates and products in Chlamydomonas reinhardtii: ATP + thymidine -> ADP + dTMP (ATP can be substituted by dCTP) [Swinton 1979]; ATP + thymidine -> ADP + dTMP (ATP can be substituted by dATP) [Swinton 1979]; ATP + thymidine -> ADP + dTMP (ATP can be substituted by CTP) [Swinton 1979]; overview: phosphoryl donors [Swinton 1979]
Inhibitors (-) in Chlamydomonas reinhardtii: 5-bromodeoxyuridine [Swinton 1979]; 5-fluorodeoxyuridine [Swinton 1979]; deoxyuridine [Swinton 1979]; dTDP [Swinton 1979]; dTTP [Swinton 1979]; dUDP [Swinton 1979]; dUTP [Swinton 1979]
Ki in Chlamydomonas reinhardtii: 0.00013 mM for 5-bromodeoxyuridine (pH 8.5, 30°C) [Swinton 1979]; 0.00072 mM for 5-fluorodeoxyuridine (pH 8.5, 30°C) [Swinton 1979]; 0.00146 mM for deoxyuridine (pH 8.5, 30°C) [Swinton 1979]
KM in Chlamydomonas reinhardtii: 0.00015 mM for thymidine (pH 8.5, 30°C) [Swinton 1979]; 0.015 mM for ATP (pH 8.5, 30°C) [Swinton 1979]
Molecular weight in Chlamydomonas reinhardtii: 80000-85000 Da (gel filtration) [Swinton 1979]
pH optimum in Chlamydomonas reinhardtii: 8.5 [Swinton 1979]
pH stability in Chlamydomonas reinhardtii: 6.5 (best value for stability) [Swinton 1979]
Storage in Chlamydomonas reinhardtii: -20°C, 20 h [Swinton 1979]

Protein in Vaccinia virus: OPG101 (O57203) [Birringer 2005]; studied in [Solaroli 2006, Smith 2007]
Reaction and mechanism in Vaccinia virus: ATP + thymidine = ADP + dTMP (active site structure) [Birringer 2005]
Natural substrates and products in Vaccinia virus: ATP + 2'-deoxythymidine -> ADP + 2'-deoxythymidine 5'-phosphate [Birringer 2005]
Substrates and products in Vaccinia virus: ATP + 2'-deoxythymidine -> ADP + 2'-deoxythymidine 5'-phosphate [Solaroli 2006, Smith 2007]; ATP + 3'-azido-2',3'-dideoxythymidine -> ADP + 3'-azido-2',3'-dideoxythymidine 5'-phosphate (about 165% of the activity with 2'-deoxythymidine) [Solaroli 2006]
Cofactors in Vaccinia virus: ATP [Birringer 2005]
Metals and ions in Vaccinia virus: Mg2+ [Birringer 2005]; Zn2+ (enzyme contains a zinc finger binding motif) [Birringer 2005]
Inhibitors (-) in Vaccinia virus: dTTP (binds to the active site) [Birringer 2005]
KM in Vaccinia virus: 0.33 mM for 2'-deoxythymidine (37°C, pH 7.6) [Solaroli 2006]; 0.6 mM for 3'-azido-3'-deoxythymidine (37°C, pH 7.6) [Solaroli 2006]; 0.025 mM for 2'-deoxythymidine (pH 8.0, 37°C) [Smith 2007]
kcat in Vaccinia virus: 220 s-1 for 2'-deoxythymidine (37°C, pH 7.6) [Solaroli 2006]; 412 s-1 for 3'-azido-3'-deoxythymidine (37°C, pH 7.6) [Solaroli 2006]; 0.2 s-1 for 2'-deoxythymidine (pH 8.0, 37°C) [Smith 2007]
Localisation in Vaccinia virus: cytosol [Birringer 2005]
Cloning in Vaccinia virus: expression in Escherichia coli as poly-histidine fusion protein in the pET-16b vector [Solaroli 2006]
Purification in Vaccinia virus: recombinantly expressed as a His-tag fusion enzyme in Escherichia coli [Smith 2007]
Names used in Vaccinia virus: TK1 [Birringer 2005]; type II thymidine kinase 1 [Birringer 2005]; VVTK [Solaroli 2006, Smith 2007]

Protein in Ureaplasma urealyticum: studied in [Welin 2004]
Reaction and mechanism in Ureaplasma urealyticum: ATP + thymidine = ADP + dTMP (substrate binding and active site structure) [Welin 2004]
Natural substrates and products in Ureaplasma urealyticum: ATP + 2'-deoxythymidine => ADP + 2'-deoxythymidine 5'-phosphate [Welin 2004]; ATP + 2'-deoxyuridine -> ADP + 2'-deoxyuridine 5'-phosphate [Welin 2004]
Cofactors in Ureaplasma urealyticum: ATP [Welin 2004]
Metals and ions in Ureaplasma urealyticum: Mg2+ [Welin 2004]; Zn2+ (at a molar ratio of 0.51, connects beta-structures at the root of a ribbon that forms a stem which widens to a lasso-loop) [Welin 2004]
Inhibitors (-) in Ureaplasma urealyticum: dTTP (competitive feedback inhibition, binding structure analysis) [Welin 2004]
Localisation in Ureaplasma urealyticum: cytosol [Welin 2004]
Subunits in Ureaplasma urealyticum: tetramer (each subunit contains an alpha/beta-domain, and a domain with a structural zinc ion) [Welin 2004]
Crystal structure in Ureaplasma urealyticum: purified recombinant wild-type and selenomethionine-labeled enzyme in complex with inhibitor dTTP, hanging drop vapour diffusion method, 8 mg/ml protein in solution with 5 mM dTTp mixed with an equal volume of reservoir solution containing 19% PEG 2000, 0.2 M LiCl, 5 mM DTT, and 0.1 M MES, pH 6.0, 15°C, X-ray diffraction structure determination and analysis at 2.5 or 3.0 A resolution, respectively [Welin 2004]
Cloning in Ureaplasma urealyticum: gene tdk, expression in Escherichia coli as wild-type and selenomethionine-labeled enzymes [Welin 2004]
Application in Ureaplasma urealyticum: medicine (enzyme can be useful in gene therapy) [Welin 2004]; synthesis (enzyme can be useful in drug design) [Welin 2004]
Names used in Ureaplasma urealyticum: the enzyme belongs to the thymidine kinase 1, i.e. TK1, family of enzymes [Welin 2004]; thymidine kinase 1 [Welin 2004]; TK1 [Welin 2004]

Protein in Gallus gallus: studied in [Kit 1985, Kit 1975]; TK1 (P04047) [Sandrini 2006, Mutahir 2013]
Substrates and products in Gallus gallus: ATP + thymidine -> ADP + dTMP [Mutahir 2013]
KM in Gallus gallus: 0.0012 mM for thymidine (in the presence of 2.5 mM ATP, in 50 mM Tris/HCl (pH 8.0), 2.5 mM MgCl2, 10 mM dithiothreitol, 0.5 mM CHAPS, 3 mg/ml bovine serum albumin, temperature not specified in the publication) [Mutahir 2013]; 0.012 mM for thymidine (in the absence of ATP, in 50 mM Tris/HCl (pH 8.0), 2.5 mM MgCl2, 10 mM dithiothreitol, 0.5 mM CHAPS, 3 mg/ml bovine serum albumin, temperature not specified in the publication) [Mutahir 2013]
Localisation in Gallus gallus: cytosol [Kit 1985, Kit 1975]; mitochondrion [Kit 1975]; nucleus [Kit 1975]
Subunits in Gallus gallus: homotetramer (4 * 24800, calculated from amino acid sequence) [Mutahir 2013]
Molecular weight in Gallus gallus: 25500 Da (calculated from amino acid sequence) [Kit 1985]; 24800 Da (4 * 24800, calculated from amino acid sequence) [Mutahir 2013]; 46000 Da (gel filtration) [Mutahir 2013]
Cloning in Gallus gallus: expressed in Escherichia coli BL21(DE3) cells [Mutahir 2013]
Purification in Gallus gallus: partial [Kit 1975]
Names used in Gallus gallus: thymidine kinase 1 [Mutahir 2013]; TK1 [Mutahir 2013]

Protein in Bos taurus: studied in [Her 1971]
Substrates and products in Bos taurus: ATP + cytosine arabinoside 5'-triphosphate -> ADP + thymidine 5'-phosphate [Her 1971]; ATP + thymidine -> ADP + dTMP (ATP can be substituted by dGTP) [Her 1971]
Metals and ions in Bos taurus: Mg2+ [Her 1971]
Inhibitors (-) in Bos taurus: dTDP (83% inhibition at 0.1 mM) [Her 1971]; dTMP (8% inhibition at 0.1 mM) [Her 1971]; dTTP (84% inhibition at 0.1 mM) [Her 1971]; EDTA (complete incactivation at 2.5 mM) [Her 1971]; potassium phosphate (80% inhibition at 50 mM) [Her 1971]
Ki in Bos taurus: 0.006 mM for dTTP (pH 7, 37°C) [Her 1971]
KM in Bos taurus: 0.05 mM for ATP (pH 7, 37°C) [Her 1971]; 0.057 mM for thymidine (pH 7, 37°C) [Her 1971]
Specific activity in Bos taurus: 7.5 µmol/min/mg [Her 1971]
Source tissue in Bos taurus: thymus [Her 1971]
Storage in Bos taurus: -20°C, 50 mM Tris-HCl buffer, pH 8.0, 10 mM 2-mercaptoethanol, 20% glycerol, 100 mM KCl, 6 months, 20% loss of activity [Her 1971]

Protein in Herpes simplex virus type 4: type 4 [Gardberg 2003]
Reaction and mechanism in Herpes simplex virus type 4: ATP + thymidine = ADP + dTMP (substrate binding site structures, structural basis for substrate specificity and activity) [Gardberg 2003]
Natural substrates and products in Herpes simplex virus type 4: ATP + thymidine <=> ADP + thymidine 5'-phosphate [Gardberg 2003]; ATP + thymidine 5'-phosphate <=> ADP + thymidine diphosphate [Gardberg 2003]
Substrates and products in Herpes simplex virus type 4: wide substrate specificity phosphorylating pyrimidine nucleosides, nucleoside monophophates, and several nucleoside analogues [Gardberg 2003]
Cofactors in Herpes simplex virus type 4: ATP [Gardberg 2003]
Subunits in Herpes simplex virus type 4: x * 38800, about, recombinant full length enzyme, amino acid sequence calculation, x * 36500, about, recombinant truncated enzyme, amino acid sequence calculation [Gardberg 2003]
Molecular weight in Herpes simplex virus type 4: 36500 Da (x * 38800, about, recombinant full length enzyme, amino acid sequence calculation, x * 36500, about, recombinant truncated enzyme, amino acid sequence calculation) [Gardberg 2003]; 38800 Da (x * 38800, about, recombinant full length enzyme, amino acid sequence calculation, x * 36500, about, recombinant truncated enzyme, amino acid sequence calculation) [Gardberg 2003]
Crystal structure in Herpes simplex virus type 4: full length and truncated enzyme in complex with thymidine and ADP, or with thymidine, sulfate, and a bisubstrate analogues, or with TP4A, or with TP5A, hanging drop vapour diffusion method, reservoir solution containing 0.1 M MES, pH 6.5, 1.2 M ammonium sulfate, and 3 or 5% dioxane, dependent on the complex ligand, mixed with enzyme solution containing 5.5 mg/ml protein, 1.0 mM TMP, 2.0 mM ADP, 25 mM HEPES, pH 7.0, 5 mM MgSO4, 5 mM DTT, 100 mM KCl, and 5% glycerol, at equal volumes of 0.001 ml on a glass cover slide, X-ray diffraction structure determination and analysis at 2.0-3.0 A resolution, molecular replacement method [Gardberg 2003]
Cloning in Herpes simplex virus type 4: expression of the His-tagged, thrombin-cleavable full length or truncated enzyme in Escherichia coli strain BL21 C41 (DE3) [Gardberg 2003]
Purification in Herpes simplex virus type 4: recombinant His-tagged, thrombin-cleavable full length or truncated enzyme from Escherichia coli strain BL21 C41 (DE3) by nickel affinity chromatography, cleavage by thrombin [Gardberg 2003]
Names used in Herpes simplex virus type 4: EHV4-TK [Gardberg 2003]; thymidylate kinase [Gardberg 2003]

Protein in Zea mays: tk1 (B0R217) [Najera-Martinez 2020]
Natural substrates and products in Zea mays: ATP + thymidine -> ADP + dTMP (pyrimidine salvage route) [Najera-Martinez 2020]
Substrates and products in Zea mays: ATP + thymidine -> ADP + dTMP [Najera-Martinez 2020]
Function in Zea mays: evolution (the thymidine kinase 1 reaction belongs to the pyrimidine salvage route that is phylogenetically conserved) [Najera-Martinez 2020]; malfunction (Zea mays L. has a single thymidine kinase TK1 (ZmTK1) gene and mutant plants are albino and display reduced genome copy number in chloroplasts) [Najera-Martinez 2020]; physiological function (thymidine kinase 1 (TK1) functions in monocot species as an organellar enzyme for genome replication and repair. ZmTK1 transcripts and activity are present during germination and throughout maize development) [Najera-Martinez 2020]
Localisation in Zea mays: chloroplast (translocation to chloroplasts depends on a 72-amino-acid N-signal) [Najera-Martinez 2020]
Source tissue in Zea mays: embryo [Najera-Martinez 2020]; leaf [Najera-Martinez 2020]; pollen (low activity) [Najera-Martinez 2020]; seedling [Najera-Martinez 2020]; stem (highest activity) [Najera-Martinez 2020]
Names used in Zea mays: thymidine kinase 1 [Najera-Martinez 2020]; TK1 [Najera-Martinez 2020]

Protein in Shrimp white spot syndrome virus: shrimp virus [Tzeng 2002]
Substrates and products in Shrimp white spot syndrome virus: ATP + 2'-deoxyuridine -> ADP + 2'-deoxyuridine 5'-phosphate [Tzeng 2002]; ATP + 5-bromo-2'-deoxyuridine -> ADP + 5-bromo-2'-deoxyuridine 5'-phosphate [Tzeng 2002]; ATP + thymidine -> ADP + dTMP (ATP can be substituted by GTP) [Tzeng 2002]; ATP + thymidine -> ADP + dTMP (ATP can be substituted by dGTP) [Tzeng 2002]; ATP + thymidine -> ADP + dTMP (ATP can be substituted by UTP) [Tzeng 2002]; ATP + thymidine -> ADP + dTMP (ATP can be substituted by dCTP) [Tzeng 2002]; ATP + thymidine -> ADP + dTMP (ATP can be substituted by dATP) [Tzeng 2002]; ATP + thymidine -> ADP + dTMP (ATP can be substituted by CTP) [Tzeng 2002]
Inhibitors (-) in Shrimp white spot syndrome virus: TTP (83% inhibition at 1 mM, 43% inhibition at 0.1 mM, 15% inhibition at 0.01 mM) [Tzeng 2002]
KM in Shrimp white spot syndrome virus: 0.0041 mM for thymidine (pH 8, 25°C or 37°C) [Tzeng 2002]; 0.076 mM for ATP (pH 8, 25°C or 37°C) [Tzeng 2002]
Localisation in Shrimp white spot syndrome virus: cytosol [Tzeng 2002]

References:
[Kit 1985] Kit, S. Thymidine kinase (1985), Microbiol. Sci., 2, 369-375.
[Swinton 1979] Swinton, D.C.; Chiang, K.S. Characterization of thymidine kinase and phosphorylation of deoxyribonucleosides in Chlamydomonas reinhardti (1979), Mol. Gen. Genet., 175, 399-409.
[Iwasuki 1977] Iwasuki, N. Purification and properties of deoxythymidine kinase induced by bacteriophage T4 infection (1977), J. Biochem., 82, 1347-1359.
[Kit 1975] Kit, S.; Leung, W.C.; Trkula, D.; Dubbs, D.R. Characterization of nucleoside phosphotransferase and thymidine kinase activities of chick embryo cells and of chick-mouse somatic cell hybrids (1975), Arch. Biochem. Biophys., 169, 66-76.
[Her 1971] Her, M.O.; Momparler, R.L. Mammalian deoxynucleoside kinases. IV. Deoxythymidine kinase: purification, properties, and kinetic studies (1971), J. Biol. Chem., 246, 6152-6158.
[Roberts 1993] Roberts, G.B.; Fyfe, J.A.; McKee, S.A.; Rahim, S.; Koszalka, G.W.; Krenitsky, T.A. Varicella-zoster virus thymidine kinase. Characterization and substrate specificity (1993), Biochem. Pharmacol., 46, 2209-2218.
[Amrhein 2000] Amrhein, I.; Wurth, C.; Bohner, T.; Hofbauer, R.; Folkers, G.; Scapozza, L. Highly purified recombinant varicella Zoster virus thymidine kinase is a homodimer (2000), Protein Expr. Purif., 18, 338-345.
[Tzeng 2002] Tzeng, H.F.; Chang, Z.F.; Peng, S.E.; Wang, C.H.; Lin, J.Y.; Kou, G.H.; Lo, C.F. Chimeric polypeptide of thymidine kinase and thymidylate kinase of shrimp white spot syndrome virus: Thymidine kinase activity of the recombinant protein expressed in a baculovirus/insect cell system (2002), Virology, 299, 248-255.
[O'Day 2005] O'Day, D.H.; Chatterjee-Chakraborty, M.; Wagler, S.; Myre, M.A. Isolation and characterization of Dictyostelium thymidine kinase 1 as a calmodulin-binding protein (2005), Biochem. Biophys. Res. Commun., 331, 1494-1502.
[Birringer 2005] Birringer, M.S.; Claus, M.T.; Folkers, G.; Kloer, D.P.; Schulz, G.E.; Scapozza, L. Structure of a type II thymidine kinase with bound dTTP (2005), FEBS Lett., 579, 1376-1382.
[Bird 2003] Bird, L.E.; Ren, J.; Wright, A.; Leslie, K.D.; Degreve, B.; Balzarini, J.; Stammers, D.K. Crystal structure of Varicella zoster virus thymidine kinase (2003), J. Biol. Chem., 278, 24680-24687.
[Welin 2004] Welin, M.; Kosinska, U.; Mikkelsen, N.E.; Carnrot, C.; Zhu, C.; Wang, L.; Eriksson, S.; Munch-Petersen, B.; Eklund, H. Structures of thymidine kinase 1 of human and mycoplasmic origin (2004), Proc. Natl. Acad. Sci. USA, 101, 17970-17975.
[Gardberg 2003] Gardberg, A.; Shuvalova, L.; Monnerjahn, C.; Konrad, M.; Lavie, A. Structural basis for the dual thymidine and thymidylate kinase activity of herpes thymidine kinases (2003), Structure, 11, 1265-1277.
[Sandrini 2006] Sandrini, M.P.; Clausen, A.R.; Munch-Petersen, B.; Piskur, J. Thymidine kinase diversity in bacteria (2006), Nucleosides Nucleotides Nucleic Acids, 25, 1153-1158.
[Solaroli 2006] Solaroli, N.; Johansson, M.; Balzarini, J.; Karlsson, A. Substrate specificity of three viral thymidine kinases (TK): vaccinia virus TK, feline herpesvirus TK, and canine herpesvirus TK (2006), Nucleosides Nucleotides Nucleic Acids, 25, 1189-1192.
[Smith 2007] Smith, R.F.; Freyer, M.W.; Lewis, E.A. Biophysical characterization of vaccinia virus thymidine kinase substrate utilization (2007), J. Virol. Methods, 142, 151-158.
[Lossani 2009] Lossani, A.; Torti, A.; Gatti, S.; Bruno, A.; Maserati, R.; Wright, G.E.; Focher, F. Thymidine kinase and uridine-cytidine kinase from Entamoeba histolytica: cloning, characterization, and search for specific inhibitors (2009), Parasitology, 136, 595-602.
[Lin 2010] Lin, J.; Roy, V.; Wang, L.; You, L.; Agrofoglio, L.A.; Deville-Bonne, D.; McBrayer, T.R.; Coats, S.J.; Schinazi, R.F.; Eriksson, S. 3-(1,2,3-Triazol-1-yl)-3-deoxythymidine analogs as substrates for human and Ureaplasma parvum thymidine kinase for structure-activity investigations (2010), Bioorg. Med. Chem., 18, 3261-3269.
[Mutahir 2013] Mutahir, Z.; Clausen, A.R.; Andersson, K.M.; Wisen, S.M.; Munch-Petersen, B.; Piskur, J. Thymidine kinase 1 regulatory fine-tuning through tetramer formation (2013), FEBS J., 280, 1531-1541.
[Najera-Martinez 2020] Najera-Martinez, M.; Pedroza-Garcia, J.A.; Suzuri-Hernandez, L.J.; Mazubert, C.; Drouin-Wahbi, J.; Vazquez-Ramos, J.; Raynaud, C.; Plasencia, J. Maize thymidine kinase activity is present throughout plant development and its heterologous expression confers tolerance to an organellar DNA-damaging agent (2020), Plants (Basel), 9, 930 .